A lipid-related gene of Saccharomyces cerevisiae S288c (LIPID MAPS Proteome Database).

EC Number: 1.1.1.8;
Catalytic Activity: sn-glycerol 3-phosphate + NAD(+) = glycerone phosphate + NADH.
Function: Catalyzes the production and accumulation of glycerol during hyperosmotic stress conditions. Glycerol acts as a osmoregulator that prevents loss of water and turgor of the cells
Function: Catalyzes the production and accumulation of glycerol during hyperosmotic stress conditions. Glycerol acts as a osmoregulator that prevents loss of water and turgor of the cells. {ECO:0000269 PubMed:8196651}.
Induction: By osmotic stress and by methylglyoxal in a HOG pathway-dependent manner. {ECO:0000269 PubMed:15773992, ECO:0000269 PubMed:8196651}.
Similarity: Belongs to the NAD-dependent glycerol-3-phosphate dehydrogenase family
Similarity: Belongs to the NAD-dependent glycerol-3-phosphate dehydrogenase family. {ECO:0000305}.
Subcellular Location: Cytoplasm. Peroxisome.
KEGG pathways: Glycerophospholipid metabolism
BioCyc pathways: 1,3-propanediol biosynthesis (engineered); glycerol-3-phosphate shuttle; glycerol biosynthesis; phosphatidate biosynthesis II (the glycerol-3-phosphate pathway); superpathway phosphatidate biosynthesis (yeast)
Reactome pathways: Fatty acid, triacylglycerol, and ketone body metabolism; Glycerophospholipid biosynthesis; Metabolism; Metabolism of lipids and lipoproteins; Phospholipid metabolism; Synthesis of PA; Triglyceride Biosynthesis
GO function: glycerol-3-phosphate dehydrogenase [NAD+] activity (IMP); NAD binding (IEA)
GO process: carbohydrate metabolic process (IEA); glycerol-3-phosphate catabolic process (IEA); intracellular accumulation of glycerol (IMP); NADH oxidation (IMP)
GO component: cytosol (IDA); glycerol-3-phosphate dehydrogenase complex (IEA); nucleus (IDA); peroxisome (IDA)
Domains: 6-phosphogluconate dehydrogenase, C-terminal-like; Dehydrogenase, multihelical; Glycerol-3-phosphate dehydrogenase, NAD-dependent; Glycerol-3-phosphate dehydrogenase, NAD-dependent, C-terminal; Glycerol-3-phosphate dehydrogenase, NAD-dependent, N-terminal; Glycerol-3-phosphate dehydrogenase, NAD-dependent, eukaryotic; NAD(P)-binding domain

This is GPD1, glycerol-3-phosphate dehydrogenase (NAD(+)) GPD1 (Saccharomyces cerevisiae S288c).